SynGO synapse annotation of Gabra1
GO-CAM causal activity model. Organism: Rattus norvegicus.
Rationale: Fig.5: "Two synapses (1, 2) are labelled for the alpha1 subunit. (B)". Experimental description: "Thirteen adult male Wistar rats were anaesthetised with Pentobarbital ..."

Annotated activities:
1. activity of Gabra1 [electron microscopy, immunodetection assay: PMID 21073549]
   occurs in: postsynaptic specialization membrane (part of GABA-ergic synapse (part of hippocampal formation)) [PMID 21073549]

Gene products: Gabra1